Purine nucleoside salvage: steps and enzymes across species

Class: Purine metabolism. Curated in 46 organisms.

Members:
- Purine nucleoside phosphorylase (EC 2.4.2.1), 15 proteins: inosine + phosphate = alpha-D-ribose 1-phosphate + hypoxanthine; guanosine + phosphate = alpha-D-ribose 1-phosphate + guanine; 2'-deoxyguanosine + phosphate = 2-deoxy-alpha-D-ribose 1-phosphate + guanine; 2'-deoxyinosine + phosphate = 2-deoxy-alpha-D-ribose 1-phosphate + hypoxanthine
- Probable S-methyl-5'-thioinosine phosphorylase (EC 2.4.2.44), 9 proteins: S-methyl-5'-thioinosine + phosphate = 5-(methylsulfanyl)-alpha-D-ribose 1-phosphate + hypoxanthine
- Probable 6-oxopurine nucleoside phosphorylase (EC 2.4.2.1), 6 proteins: a purine D-ribonucleoside + phosphate = a purine nucleobase + alpha-D-ribose 1-phosphate
- Adenosine deaminase (EC 3.5.4.4, 3.5.4.31), 5 proteins: adenosine + H2O + H(+) = inosine + NH4(+); S-methyl-5'-thioadenosine + H2O + H(+) = S-methyl-5'-thioinosine + NH4(+)
- Purine nucleoside phosphorylase (EC 2.4.2.1, 2.4.2.44), 2 proteins: inosine + phosphate = alpha-D-ribose 1-phosphate + hypoxanthine; guanosine + phosphate = alpha-D-ribose 1-phosphate + guanine; 2'-deoxyguanosine + phosphate = 2-deoxy-alpha-D-ribose 1-phosphate + guanine; 2'-deoxyinosine + phosphate = 2-deoxy-alpha-D-ribose 1-phosphate + hypoxanthine; S-methyl-5'-thioinosine + phosphate = 5-(methylsulfanyl)-alpha-D-ribose 1-phosphate + hypoxanthine
- Inosine-uridine preferring nucleoside hydrolase (EC 3.2.2.2, 3.2.2.3), 2 proteins: inosine + H2O = hypoxanthine + D-ribose; uridine + H2O = D-ribose + uracil
- Purine nucleoside phosphorylase 1 (EC 2.4.2.1), 2 proteins: a purine 2'-deoxy-D-ribonucleoside + phosphate = a purine nucleobase + 2-deoxy-alpha-D-ribose 1-phosphate
- Adenosine deaminase (EC 3.5.4.4), 1 protein: adenosine + H2O + H(+) = inosine + NH4(+)
- S-methyl-5'-thioinosine phosphorylase (EC 2.4.2.44), 1 protein: S-methyl-5'-thioinosine + phosphate = 5-(methylsulfanyl)-alpha-D-ribose 1-phosphate + hypoxanthine
- 6-oxopurine nucleoside phosphorylase (EC 2.4.2.1), 1 protein: a purine D-ribonucleoside + phosphate = a purine nucleobase + alpha-D-ribose 1-phosphate; guanosine + phosphate = alpha-D-ribose 1-phosphate + guanine; inosine + phosphate = alpha-D-ribose 1-phosphate + hypoxanthine
- Purine nucleoside phosphorylase (EC 2.4.2.1, 2.4.2.28), 1 protein: S-methyl-5'-thioadenosine + phosphate = 5-(methylsulfanyl)-alpha-D-ribose 1-phosphate + adenine; a purine D-ribonucleoside + phosphate = a purine nucleobase + alpha-D-ribose 1-phosphate; a purine 2'-deoxy-D-ribonucleoside + phosphate = a purine nucleobase + 2-deoxy-alpha-D-ribose 1-phosphate
- Putative purine nucleoside phosphorylase (EC 2.4.2.1), 1 protein: a purine D-ribonucleoside + phosphate = a purine nucleobase + alpha-D-ribose 1-phosphate
- Probable ribonucleoside hydrolase (EC 3.2.2.1, 3.2.2.8), 1 protein: a purine D-ribonucleoside + H2O = a purine nucleobase + D-ribose; a pyrimidine ribonucleoside + H2O = a pyrimidine nucleobase + D-ribose
- Purine nucleoside phosphorylase 2 (EC 2.4.2.1), 1 protein: a purine D-ribonucleoside + phosphate = a purine nucleobase + alpha-D-ribose 1-phosphate
